Tcf12 (MGI:MGI:101877)
GO-CAM causal activity model. Organism: Mus musculus.

Annotated activities:
- Tcf12 has DNA binding [direct assay: PMID 1922066]
- Tcf12 acts causally upstream of or within positive regulation of DNA-templated transcription [direct assay: PMID 1321336]
- Tcf12 acts causally upstream of or within positive regulation of gene expression (input Trbv13-2) [mutant phenotype: PMID 18958875]
- Tcf12 has protein binding; input Neurod2 [physical interaction: PMID 18214987]
- Tcf12 has protein binding; input Hand2 [physical interaction: PMID 15351717]
- Tcf12 has protein binding; input Id1 [physical interaction: PMID 1922066]
- Tcf12 has protein binding; input Id2 [physical interaction: PMID 1922066]
Other statements:
- Tcf12 (located in nucleus) [sequence orthology: GO_REF:0000008]
- Tcf12 (part of transcription regulator complex) [direct assay: PMID 15351717]